Pathway: dimethylallyl diphosphate biosynthesis
Organism: Pseudomonas entomophila (strain DSM 28517 / CCUG 61470 / CECT 7985 / L48)

Class: Isoprenoid biosynthesis

Sub-pathway: dimethylallyl diphosphate from (2E)-4-hydroxy-3-methylbutenyl diphosphate
Step 1 of 1: 4-hydroxy-3-methylbut-2-enyl diphosphate reductase, gene ispH (PSEEN4689), UniProt Q1I4S8, EC 1.17.7.4
  isopentenyl diphosphate + 2 oxidized [2Fe-2S]-[ferredoxin] + H2O = (2E)-4-hydroxy-3-methylbut-2-enyl diphosphate + 2 reduced [2Fe-2S]-[ferredoxin] + 2 H(+) [RHEA:24488]
  dimethylallyl diphosphate + 2 oxidized [2Fe-2S]-[ferredoxin] + H2O = (2E)-4-hydroxy-3-methylbut-2-enyl diphosphate + 2 reduced [2Fe-2S]-[ferredoxin] + 2 H(+) [RHEA:24825]
  Cofactors: [4Fe-4S] cluster
  Evidence for the pathway: by sequence model
